Caption: (i) The P450 is in a low-spin ferric resting form with its heme iron axially co-ordinated by cysteine thiolate and a H2O molecule. (ii) Substrate (fatty acid) binding displaces the axial water and converts the heme iron from low-spin to a high-spin form. (iii) Peroxygenase P450s use the peroxide shunt pathway that bypasses the need for external electrons, and interaction with H2O2 facilitates direct conversion of the substrate-bound, high-spin P450 to the ferric-hydroperoxo species (compound 0) (iv). Subsequent protonation and dehydration steps yield the reactive ferryl (FeIV)-oxo porphyrin radical cation (compound I) (v), as observed in rapid mixing studies of OleT with perdeuterated arachidic acid substrate []. (vi) Compound I abstracts a hydrogen atom from the Cβ position, resulting in formation of a substrate radical and the ferryl (FeIV)-hydroxo species (compound II) []. (vii) Decarboxylation of the fatty acid occurs through subsequent one-electron oxidation of the substrate by compound II to generate a substrate diradical species or a carbocation. (viii) The reactive species can readily eliminate CO2, with formation of the Cα–Cβ double bond and generation of a terminal alkene. The simultaneous recruitment of a proton to the heme restores the resting, distal water-ligated state of the P450. There is competition between the ‘radical rebound’ reaction in which (a) compound II transfers a hydroxyl radical to the substrate radical to form a hydroxylated fatty acid and the alkene-producing reaction in which (b) compound II abstracts a substrate electron to initiate fatty acid decarboxylation. The decarboxylase reaction dominates in OleT for longer chain substrates, although significant levels of hydroxylation are seen with short chain fatty acids. The P450 heme (illustrated by the iron in the relevant oxidation state and equatorial/axial bonds) is shaded to approximate the color of the relevant heme intermediate species.
Paper: Structure and function of the cytochrome P450 peroxygenase enzymes. Andrew W. Munro, et al. Biochem Soc Trans. 2018 Feb 19;46(1):183-196. PMC5818669, F2
Pathway figure: The cytochrome P450 catalytic cycle, incorporating steps specific to peroxygenase activity and the formation of terminal alkenes
